EC 1.1.3.17: choline oxidase (BRENDA) (part 2 of 4)
Specific activity in Arthrobacter globiformis: pH-dependent catalytic efficiency, overview [Gadda 2006]; comparison of thermodynamic and kinetic parameters of the hydride transfer reaction under reversible and irreversible catalytic regimes, significantly larger enthalpies of activation in the reversible catalytic regime, first example of the use of temperature-dependent kinetic isotope effects to measure thermodynamic parameters for hydride ion tunneling associated with the presence of conformational changes occurring in the enzyme-substrate complex [Fan 2007]; X-ray data collection and mutant analysis, steady-state kinetic parameters, pH profiles, substrate kinetic isotope effects for mutants and wild-type determined [Quaye 2008]; pH dependence of substrate deuterium isotope effects and of the kcat and kcat/Km values for choline in the mutant variant H351A determined, steady-state kinetic parameters compared between H351A mutant and wild-type, His351 important but not essential for the reductive half-reaction of choline oxidation, contributes to substrate binding and to the overall polarity of the active site [Rungsrisuriyachai 2008]; temperature effects on the apparent rate constant for slow transition from inactive to active form, pH effects on the hysteretic behavior, effect of storage pH and temperature on activity [Hoang 2007b]; 0.3 µmol/min/mg (V464A mutant, substrate choline (10 mM), pH 7) [Finnegan 2008]; 0.3 µmol/min/mg (V464T mutant, substrate choline (10 mM), pH 7) [Finnegan 2008]; 0.08 µmol/min/mg (H99N mutant, substrate choline, pH 7, 25°C. Measuring the rate of oxygen consumption with a computer-interfaced Oxy-32 oxygen monitoring system) [Quaye 2009b]; 0.28 µmol/min/mg (apparent, H99N mutant, substrate choline, pH 7, 25°C. Measuring the rate of oxygen consumption with a computer-interfaced Oxy-32 oxygen monitoring system) [Quaye 2009b]; 0.034 µmol/min/mg (wild-type, substrate triethanolamine, 30°C, pH 8) [Heath 2019]; 0.09 µmol/min/mg (mutant S101A/D250G/F253R/V355T/F357R/M359R, substrate choline, 30°C, pH 8) [Heath 2019]; 10.6 µmol/min/mg (wild-type, substrate choline, 30°C, pH 8) [Heath 2019]
Function in Arthrobacter globiformis: in the active site of choline oxidase, Glu312 participates in binding the trimethylammonium group of choline, thereby positioning the alcohol substrate properly for efficient hydride transfer to the enzyme-bound flavin. Glu312 is the only negatively charged residue in the active site of the enzyme [Quaye 2010]; physiological function (the reaction catalyzed by choline oxidase is of importance due to the trigger of glycine betaine accumulation in the cytoplasm of a number of plants and pathogenic bacteria in response to hyperosmotic and adverse temperature conditions to prevent dehydration and eventual cell death) [Quaye 2010]; evolution (the enzyme belongs to the glucose-methanol-choline oxidoreductase enzyme superfamily, which shares a highly conserved His-Asn catalytic pair in the active site, Asn510 in the Arthrobacter globiformis enzyme) [Rungsrisuriyachai 2010]; malfunction (replacing Asn510 with alanine or histidine negatively affects both the reductive and oxidative half-reactions catalyzed by choline oxidase. Substitution of Asn510 with alanine, but not with histidine, results in a change from stepwise to concerted mechanisms for the cleavages of the OH and CH bonds of choline catalyzed by the enzyme) [Rungsrisuriyachai 2010]; Asn510 participating in both the reductive and oxidative half-reactions but having a minimal rle in substrate binding [Rungsrisuriyachai 2010]; the side chain of Val464 in the active site cavity in choline oxidase provides a nonpolar site that is required to guide oxygen in proximity of the C(4a) atom of the flavin, where it will subsequently react via electrostatic catalysis [Finnegan 2010b]; physiological function (the choline oxidase gene codA confers salt tolerance to transgenic Eucalyptus globulus) [Yu 2013a]; metabolism (in mutant S101C, formation of the C4a-S-cysteinylflavin linkage between the side chain of C101 and the 8alpha-N3-histidyl flavin in the active site is triggered by the binding of protonated Tris in the active site of the enzyme. The C4a-S-cysteinyl-flavin is stabilized between about pH 7.0 and pH 9.5, in which the side chain of C101 is unprotonated and the N5 atom of the C4a-S-cysteinyl-flavin is protonated. The presence of Tris bound at the active site of the enzyme is required to deprotonate the cysteine and to trigger the formation of the C4a-S-cysteinyl-flavin, and for the stabilization of the C4a-S-cysteinyl-flavin) [Su 2017]; metabolism (observation of an unusual fluorescence excitation spectrum in choline oxidase at alkaline pH. Physiologically, choline oxidase oxidizes choline to betaine through two FAD-associated reactions and is not a photoenzyme. The enzyme-bound flavin shows a progressive shift of the fluorescence excitation maximum (lambdaex) from 468 to 399 nm with increasing pH value between pH 6.0 and 10.0, consistent with a metastable photoinduced protein-flavin adduct. In contrast, the maximal lambdaem is independent of pH, with values of about 526 nm. The unusual behavior of the enzyme persists in the mutated S101A enzyme variant but is eliminated in the H466Q variant) [Su 2020]
Function in Arthrobacter globiformis: physiological function (expression of CodA in potato plastid genome results in much higher mRNA level of CodA in leaves than in tubers. Glycine betaine accumulates in similar levels in both leaves and tubers of CodA-transplastomic potato plants. The glycine betaine content is moderately increased in transgenic plants, and compartmentation of glycine betaine in plastids confers considerably higher tolerance to drought stress compared to wild-type plants, with higher levels of relative water content and chlorophyll content under drought stress. Transplastomic plants present a significantly higher photosynthetic performance as well as antioxidant enzyme activities during drought stress) [You 2019]; physiological function (transgenic Nicotiana tabacum lines with confirmed expression of choline oxidase are characterized by high regeneration capacity from callus in the presence of 200 mM NaCl, partial retention of viability at 400 mM NaCl, correlating with the implicit response of regenerants and whole plants to the effects of salinity. They are less sensitive to the presence of 200 mM NaCl in the cultivation medium, compared to wild-type) [Raldugina 2021]
Source tissue in Arthrobacter globiformis: commercial preparation [Hoang 2007b, Rungsrisuriyachai 2010, Gannavaram 2013]
Variants in Arthrobacter globiformis: H466A (decrease in kcat and kcat/Km-value for choline, but not for oxygen, partial rescue of activity in presence of imidazolium) [Ghanem 2005]; H466A (site-directed mutagenesis, the mutant shows altered kinetics and reduced activity compared to the wild-type enzyme, the enzyme activity in the mutant strain can partially be rescued by addition of exogenous imidazolium, but not by imidazole, overview) [Ghanem 2005]; H466A (site-directed mutagenesis, comparison of midpoint reduction-oxidation potentials of the enzyme-FAD form with mutant H466D and the wild-type enzyme) [Ghanem 2006]; H466D (site-directed mutagenesis, the mutation alters the flavin binding to the enzyme, while substrate choline is normally bound, binding og glycine btaine is inhibited, spectrometrical analysis, the mutant shows a different flavin-binding stoichiometry of 0.29:1, compared to 1:1 for the wild-type enzyme, stabilized at pH 6.0-10.0, overview, comparison of midpoint reduction-oxidation potentials of the enzyme-FAD form with mutant H466A and the wild-type enzyme, the mutant shows no catalytic activity) [Ghanem 2006]; enzyme immobilization by 6-O-ethoxytrimethylammoniumchitosan chloride, and construction of amperometric choline biosensors prepared by layer-by-layer deposition of choline oxidase on the Prussian blue-modified platinum electrode, method optimization [Shi 2006]; E312A (generated for investigation of the negative charge on Glu312, enzyme inactive) [Quaye 2008]; E312D (generated for investigation of the negative charge on Glu312, kcat values about 230times lower and and kcat/Km values about 35times lower than in the wild-type, solvent viscosity and substrate kinetic isotope effects indicates presence of internal equilibrium prior to the hydride transfer reaction) [Quaye 2008]; E312Q (generated for investigation of the negative charge on Glu312, Kd value for choline about 500times larger than that of wild-type) [Quaye 2008]; H351A (generated by site-directed mutagenesis) [Rungsrisuriyachai 2008]; E312D (mutant, analysis of temperature dependent rate constants) [Quaye 2009a]; V464A (mutant, analysis of kinetic parameters) [Finnegan 2008]; V464T (mutant, analysis of kinetic parameters) [Finnegan 2008]; H99N (mutant, analysis of kinetic parameters) [Quaye 2009b]; S101A (mutant enzyme with increased efficiencies in the oxidative half-reactions and decreased efficiencies in the reductive half-reactions accompanied by a significant decrease in the overall rate of turnover with choline. Ser101 is important, but not essential, for catalysis) [Finnegan 2010a]
Variants in Arthrobacter globiformis: E312D (site-directed mutagenesis, the mutant enzyme shows a 260fold decrease in the rate constant for the hydride transfer reaction and did not transfer the hydride ion in a full quantum mechanical tunneling fashion. The overall turnover of the Glu312Asp enzyme at saturating concentrations of 3-hydroxypropyl-trimethylamine and oxygen is predominantly controlled by the hydride transfer reaction that results in the reduction of the enzyme-bound flavin. The kred value with 3-hydroxypropyl-trimethylamine is 20times higher than the value determined with choline as substrate for the Glu312Asp enzyme. The reductive half-reaction can be effectively, but not completely,rescued upon introducing on the substrate the methylenethat is missing from the side chain of residue 312) [Quaye 2010]; substitution of Asn510 with alanine, but not with histidine, results in a change from stepwise to concerted mechanisms for the cleavages of the OH and CH bonds of choline catalyzed by the enzyme [Rungsrisuriyachai 2010]; N510A (site-directed mutagenesis of a catalytic residue resulting in low incorporation of FAD into the protein, enzyme kinetics decrease of 4300fold in the kcat/Kcholine, 600fold in the kred, 660fold in the kcat, and 50fold in the kcat/Koxygen values) [Rungsrisuriyachai 2010]; N510D (site-directed mutagenesis of a catalytic residue resulting in low incorporation of FAD into the protein, 75% of the flavin associates noncovalently, inactive mutant) [Rungsrisuriyachai 2010]; N510H (site-directed mutagenesis of a catalytic residue resulting in low incorporation of FAD into the protein, decreases in the kcat/Kcholine, the kred, the kcat, and the kcat/Koxygen values) [Rungsrisuriyachai 2010]; N510L (site-directed mutagenesis of a catalytic residue resulting in low incorporation of FAD into the protein) [Rungsrisuriyachai 2010]; V464A (site-directed mutagenesis, mutation of the residue near the flavin C(4a) atom and the hydrophobic cavity, replacement of Val464 with alanine or threonine does not affect the reductive half-reaction, but it reduces the oxidative half-reaction by about 50fold, and the 3D structure of the Val464Ala enzyme is essentially identical to that of the wild-type enzyme) [Finnegan 2010b]; V464T (site-directed mutagenesis, mutation of the residue near the flavin C(4a) atom and the hydrophobic cavity, replacement of Val464 with alanine or threonine does not affect the reductive half-reaction, but it reduces the oxidative half-reaction by about 50fold) [Finnegan 2010b]
Variants in Arthrobacter globiformis: engineering of Eucalyptus plants via expression of bacterial choline oxidase to develop environmental-stress resistant Eucalyptus globulus for expanding the plantation area of this species. Glycine betaine accumulation in transgenic plants [Matsunaga 2012]; H351Q (the kcat and kcat/Km values of the H351Q emutant in atmospheric oxygen are 45 and 5000fold lower than those of the wild type enzyme, respectively) [Smitherman 2015]; H466Q (inactive) [Smitherman 2015]; F357A (the mutant shows about 240fold reduced catalytic efficiency compared to the wild type enzyme) [Salvi 2016]; M62A (the mutant shows about 3fold reduced catalytic efficiency compared to the wild type enzyme) [Salvi 2016]; M62A/F357A (the enzyme shows a lack of the isomerization detected in wild type choline oxidase, and a lack of saturation with an oxygen concentration as high as 1 mM, while most other kinetic parameters are similar to those of wild type choline oxidase) [Salvi 2016]; S101A stopped-flow traces for the reductive half-reaction are monophasic like wild-type choline oxidase [Gadda 2017]; S101C contrary to wild-type, stopped-flow traces for the reductive half-reaction are biphasic, corresponding to the reactions of proton abstraction and hydride transfer. The rate constants for proton transfer in the S101T/C/V variants decrease logarithmically with increasing hydrophobicity of residue 101 [Gadda 2017]; S101T contrary to wild-type, stopped-flow traces for the reductive half-reaction are biphasic, corresponding to the reactions of proton abstraction and hydride transfer. The rate constants for proton transfer in the S101T/C/V variants decrease logarithmically with increasing hydrophobicity of residue 101 [Gadda 2017]; S101V contrary to wild-type, stopped-flow traces for the reductive half-reaction are biphasic, corresponding to the reactions of proton abstraction and hydride transfer. The rate constants for proton transfer in the S101T/C/V variants decrease logarithmically with increasing hydrophobicity of residue 101 [Gadda 2017]; S101A (similar to wild-type mutant displays in 20 mM Tris-HCl flavin maxima in the near-UV and visible regions typical of oxidized flavins) [Su 2017]; S101C (in presence of protonated Tris in the active site, the reversible formation of a C4a-S-cysteinyl8alpha-N3-histidyl flavin is observed) [Su 2017]; S101T (similar to wild-type mutant displays in 20 mM Tris-HCl flavin maxima in the near-UV and visible regions typical of oxidized flavins) [Su 2017]
Variants in Arthrobacter globiformis: M359R (mutant displays increased activity with hexan-1-ol, reaction of EC 1.1.3.13) [Heath 2019]; S101A (mutant displays increased activity with hexan-1-ol, reaction of EC 1.1.3.13) [Heath 2019]; S101A/D250G/F253R/V355T/F357R/M359R (mutant displays increased activity with hexan-1-ol, reaction of EC 1.1.3.13, with a 20fold increased kcat compared to that of the wildtype enzyme. This variant enables the oxidation of 10 mM hexanol to hexanal in less than 24h with 100% conversion and catalyzes significantly improved oxidation of saturated, unsaturated, aliphatic, cyclic and benzylic alcohols) [Heath 2019]; S101A/V355T/F357R (mutant displays increased activity with hexan-1-ol, reaction of EC 1.1.3.13) [Heath 2019]; S101A/V355T/F357R/M359R (mutant displays increased activity with hexan-1-ol, reaction of EC 1.1.3.13) [Heath 2019]; V355T/F357R (mutant displays increased activity with hexan-1-ol, reaction of EC 1.1.3.13) [Heath 2019]; H466Q (the unusual fluorescence behavior of the enzyme is lost in the mutant) [Su 2020]; S101A (the unusual fluorescence behavior of the enzyme persists in the mutant) [Su 2020]
Subunits in Arthrobacter globiformis: monomer 1 * 71000, SDS-PAGE [Ikuta 1977]; monomer [Ohishi 1979, Singh 2008]; dimer (2 * 60614, MALDI-TOF-MS, 2 * 60612, deduced from gene sequence) [Fan 2004]; proposed catalytic base is H466 [Gadda 2003b]; homodimer (each subunit covalently linked to FAD) [Gadda 2008]
Molecular weight in Arthrobacter globiformis: 71000 SDS-PAGE [Ikuta 1977]; 83000 gel filtration [Ikuta 1977]; 59000 Da (PAGE) [Ohishi 1979]; 60612 Da (2 * 60614, MALDI-TOF-MS, 2 * 60612, deduced from gene sequence) [Fan 2004]; 60614 Da (2 * 60614, MALDI-TOF-MS, 2 * 60612, deduced from gene sequence) [Fan 2004]; 117000-122000 Da (gel filtration) [Fan 2004]; 120000 Da (homodimer mass) [Gadda 2008]
pH optimum in Arthrobacter globiformis: 7 (assay at) [Ghanem 2005, Hoang 2007a]; 8 (assay at) [Gadda 2006, Fan 2006, Fan 2005b]; 10 (activity assay at, in 50 mM sodium pyrophosphate, neutral hydroquinone species of the flavin stabilized in the H351A enzyme at) [Rungsrisuriyachai 2008]; 7 (activity assay at) [Hoang 2007b]; 8-11 (H99N mutant) [Quaye 2009b]; 10 (assay at) [Quaye 2010, Finnegan 2010b]; 7-10 (assay at) [Rungsrisuriyachai 2010]; 7-9 (assay at) [Gannavaram 2013]
pH range in Arthrobacter globiformis: 5.5-10 [Ghanem 2005]; 6-10 [Fan 2005a]; pH-dependent catalytic efficiency, overview [Gadda 2006]; 5-10 [Fan 2006]; pH profile of the reaction catalyzed at different conditions, recombinant enzyme, overview [Fan 2005b]; 6.5-9.6 (low pH induces a localized and reversible conformational change that is associated with the complete and reversible loss of catalytic activity, overview) [Hoang 2007a]; 5-10 (determined at 10, 25 and 40°C, 50 mM sodium pyrophosphate, potassium phosphate used for pH 7 and 7.5, measured at a fixed concentration of 0.2 mM oxygen and of 0.25 mM oxygen for the data at 25°C) [Fan 2007]; 5-10 (pH profiles of kinetic parameters with choline as a substrate) [Quaye 2008]; 5-10 (varying concentrations of both choline and oxygen, between pH 7 and pH 10, Km values for oxygen less than 15 microM) [Rungsrisuriyachai 2008]; 6.5-9.6 (pH effects on the rate constants for fast transition from inactive to active form measured, choline concentrations in the range from 0.1 to 10 mM, temperature effects on enzyme reactivation determined at pH 6) [Hoang 2007b]; 6 (4°C, the anionic flavosemiquinone is slowly oxidized under aerobic conditions) [Gadda 2008]; 8 (the anionic flavosemiquinone of choline oxidase is unusually insensitive to both molecular oxygen and artificial electron acceptors) [Gadda 2008]; 6-8 (H99N mutant, lower KM compared to pH 8-11. Measuring the rate of oxygen consumption with a computer-interfaced Oxy-32 oxygen monitoring system) [Quaye 2009b]; 8-11 (H99N mutant, no impact on KM, highest KM. Measuring the rate of oxygen consumption with a computer-interfaced Oxy-32 oxygen monitoring system) [Quaye 2009b]; 6-10 (kcat/Kox with choline or 1,2-[2H4]choline as a substrate for choline oxidase is independent of pH between pH 6.0 and pH 10.0) [Gannavaram 2013]
Temperature optimum in Arthrobacter globiformis: 25 °C (assay at) [Ghanem 2005, Fan 2005a, Gadda 2006, Fan 2006, Fan 2005b, Hoang 2007a, Quaye 2010, Rungsrisuriyachai 2010, Finnegan 2010b, Gannavaram 2013]; 25 °C (activity assay at, rate of oxygen consumption) [Quaye 2008]; 25 °C (activity assay at) [Rungsrisuriyachai 2008]; 25 °C (time courses of oxygen consumption and enzymatic activity, incubation of the inactive enzyme at 25°C above pH 6.5 reveals fast and partial reactivation, slow onset of steady state during enzymatic turnover) [Hoang 2007b]
Temperature range in Arthrobacter globiformis: temperature profile of the reaction catalyzed at different conditions, recombinant enzyme, overview [Fan 2005b]; 10-45 °C (monitoring initial rates of oxygen consumption with oxygen electrode thermostated at, 0.2 mM oxygen in 50 mM sodium pyrophosphate, pH 8) [Fan 2007]; 20-39 °C (effect of temperature on the rate of reactivation at pH 6) [Hoang 2007b]; analysis of temperature effect on rate constant for flavin reduction [Quaye 2009b]
pH stability in Arthrobacter globiformis: low pH induces a localized and reversible conformational change that is associated with the complete and reversible loss of catalytic activity [Hoang 2007a]; prolonged incubation of the inactive enzyme at pH 6 and temperatures above 20°C reveals slow and full recovery of activity over 3 hours, linked to conformational change reverting the enzyme to the native form, rate of approaching steady state independent of concentrations of choline and enzyme, increased to a limiting value with increasing pH [Hoang 2007b]; comparison of pka values of the mutants V464A and V464T [Finnegan 2008]
Thermal stability in Arthrobacter globiformis: freezing at low pH leads to reversible conformational change, associated with complete and reversible loss of catalytic activity [Hoang 2007b]; temperature dependence of rate constants of the E312D mutant is analysed, substrate choline [Quaye 2009a]; 70-90 °C (no degradation when incubated for 1 h) [Singh 2008]; 30 °C (wild-type, stable for at least 3 h) [Heath 2019]; 32 °C (melting temperature of wild-type) [Heath 2019]; 40 °C (mutant S101A/V355T/F357R/M359R, 3 h, 10% residual activity. Mutant S101A/D250G/F253R/V355T/F357R/M359R, 3 h, almost 50% residual activity) [Heath 2019]; 52 °C (metling temperature of mutant S101A/D250G/F253R/V355T/F357R/M359R) [Heath 2019]
Stability in Arthrobacter globiformis: storage at -20°C and pH 6 results in a change in the conformation, loss of catalytic activity at pH 6, reactivation of the enzyme slow at pH 6 and temperatures between 20 and 39°C, facilitated by elevated pH values at 25°C and pH above 6.5 [Hoang 2007b]
Storage in Arthrobacter globiformis: storage at pH 6 and -20°C results in a change of conformation of the enzyme, which is associated with complete loss of catalytic activity when the enzyme is assayed at pH 6.0 [Hoang 2007a]
Crystal structure in Arthrobacter globiformis: crystal structure determined by synchrotron X-ray radiation, refined to a resolution of 1.86 A, data collected at 100 K [Quaye 2008]; active site of wild-type choline oxidase, resolution of 1.86 A [Rungsrisuriyachai 2008]; anaylsis of biophysical properties of choline oxidase [Gadda 2008]; hanging drop vapor diffusion method, 1.2-1.8 M ammonium sulfate and 10% (v/v) DMSO in 0.1 M Bis-Tris propane (pH 8.5), flash-frozen in liquid nitrogen. Analysis of the flavin C4a-oxygen adduct in choline oxidase [Orville 2009]; mutant enzyme S101A, hanging drop vapor diffusion method, using 80 mM sodium cacodylate, 20% (v/v) PEG6000, 20% (v/v) glycerol, 150 mM Mg-acetate at pH 6.0 [Finnegan 2010a]; purified recombinnat wild-type enzyme and mutant V464A, hanging drop vapor diffusion, room temperature, from 10-15% v/v PEG 6000, 50-200 mM magnesium acetate, 200 mM trimethylamine, and 0.08 M sodium cacodylate, pH 6.0, X-ray diffraction structure determination and analysis at 2.2 A resolution [Finnegan 2010b]; in complex with glycine betaine, hanging drop vapor diffusion method, using 0.1 M magnesium acetate pH 6.0, 50 mM calcium chloride, 2.5% (v/v) glycerol, 10% (w/v) PEG 6000 [Salvi 2014]
Cloning in Arthrobacter globiformis: codA gene introduced into Synecochoccus sp. PCC 7942 and Arabidopsis thaliana leads to accumulation of glycinebetaine and enhanced tolerance to salt and cold stress, rice Oryza sativa L. genetically engineered, Agrobacterium-mediated transformation, ability to synthesize glycinebetaine is established by introducing the codA gene for choline oxidase from Arthrobacter globiformis [Sakamoto 1998]; Arabidopsis thaliana transformed with codA gene from Arthrobacter globiformis which encodes choline oxidase [Sakamoto 2000]; expression of wild-type and mutant enzymes in Escherichia coli [Ghanem 2005]; expressed in Escherichia coli from plasmid pET/codA1 [Fan 2007]; expressed in Escherichia coli, strain Rosetta(DE3)pLysS, pET/codAmg plasmid, wild-type and Glu312 variants generated by site-directed mutagenesis [Quaye 2008]; expressed in Escherichia coli, wild-type and H351A variant, plasmid pET/codAmg1-H351A [Rungsrisuriyachai 2008]; expressed in Escherichia coli, plasmid pET/codA1 [Hoang 2007b]; recombinant expression in Escherichia coli strain Rosetta (DE3)pLysS [Quaye 2009a, Quaye 2009b]; recombinant expression in Escherichia coli [Finnegan 2008, Orville 2009]; Balb/c mice used for toxicity studies of choline oxidase - no significant difference from control in terms of growth, body weight, food consumption, and blood biochemical indices. Analysis of various tissues show no significant effect [Singh 2008]; mutant enzyme S101A is expressed in Escherichia coli Rosetta(DE3)pLysS cells [Finnegan 2010a]; expression of wild-type and mutant enzymes in Escherichia coli strain Rosetta(DE3)pLysS [Rungsrisuriyachai 2010]; expression of wild-type and mutants in Escherichia coli strain Rosetta(DE3)pLysS [Finnegan 2010b]; gene codA, expression in Euccalyptus globulus via Agrobaccterium tumefaciens strain EHA105 transfection method using vectors pBI121 and pGW23codA [Matsunaga 2012]; expressed in Escherichia coli Rosetta(DE3)pLysS cells [Salvi 2014, Smitherman 2015, Salvi 2016]; expressed in Eucalyptus globulus [Yu 2013a, Yu 2013b]
Purification in Arthrobacter globiformis: recombinant enzyme, expression in Escherichia coli [Fan 2004]; recombinant wild-type enzyme in oxidized state to homogeneity [Ghanem 2005]; recombinant protein [Fan 2007]; wild-type and mutant variants [Quaye 2008]; wild-type and mutant protein, purified enzymes have 50-70% of the enzyme-bound flavin cofactor as an air-stable anionic flavosemiquinone, converts slowly to oxidized state by extensive dialysis at pH 6 and 4°C [Rungsrisuriyachai 2008]; recombinant protein, purified to homogeneity, gel filtration [Hoang 2007b]; purified with the bound flavin cofactor in the fully oxidized state [Quaye 2009b]; recombinant wild-type and mutants from Escherichia coli strain Rosetta(DE3)pLysS [Finnegan 2010b]
Renaturation in Arthrobacter globiformis: incubation of the inactive enzyme at pH values of pH 6.5 and above, and 25°C results in a fast and partial reactivation of the enzyme, which occurrs with slow onset of steady state during enzymatic turnover, overview [Hoang 2007a]; conformational change reverting the enzyme to the native form, rate of approaching steady state independent of concentrations of choline and enzyme, increased to a limiting value with increasing pH [Hoang 2007b]; fully oxidized form of the enzyme is obtained via slow oxidation of the flavosemiquinone by extensive dialysis at pH 6 and 4°C [Finnegan 2008]
Application in Arthrobacter globiformis: agriculture (introducing of the codA gene into a cereal crop allows the biosynthesis of glycinebetaine by transgenic plants without any need for an exogenous supply of choline or glycinebetaine aldehyde) [Sakamoto 1998]; nutrition (introducing of the codA gene into a cereal crop allows the biosynthesis of glycinebetaine) [Sakamoto 1998]; agriculture (transformation enables the plants to accumulate glycinebetaine in chloroplasts and significantly enhances the freezing tolerance of plants) [Sakamoto 2000]; enzyme is of both biotechnological and medical interest, since glycine betaine can be accumulated in the cytoplasm of cells to prevent dehydration and plasmolysis in adverse hyperosmotic environments in pathogenic bacteria [Hoang 2007a]; analysis (the immobilized enzyme is used in amperometric biosensors for choline detection, method evaluation) [Shi 2006]; biotechnology (the immobilized enzyme is used in amperometric biosensors) [Shi 2006]; agriculture (expression of CodA in potato plastid genome results in much higher mRNA level of CodA in leaves than in tubers. Glycine betaine accumulates in similar levels in both leaves and tubers of CodA-transplastomic potato plants. The glycine betaine content is moderately increased in transgenic plants, and compartmentation of glycine betaine in plastids confers considerably higher tolerance to drought stress compared to wild-type plants, with higher levels of relative water content and chlorophyll content under drought stress. Transplastomic plants present a significantly higher photosynthetic performance as well as antioxidant enzyme activities during drought stress) [You 2019]
Names used in Arthrobacter globiformis: CHO [Ghanem 2005, Gadda 2006, Fan 2006, Salvi 2014, Smitherman 2015]; COX [Gadda 2006]; ChOx [Shi 2006, Ortega 2016]; choline oxidase [Quaye 2009a, Gadda 2008, Finnegan 2008, Orville 2009, Singh 2008, Quaye 2009b]; choline-oxygen 1-oxidoreductase [Quaye 2009a, Gadda 2008, Orville 2009, Finnegan 2010a, Quaye 2010]; choline:oxygen 1-reductase [Salvi 2016]; codA [Yu 2013a, Yu 2013b, Gadda 2017, Su 2017, Su 2020, You 2019, Raldugina 2021]
KM (mM) in Arthrobacter globiformis: 1.2 choline [Ikuta 1977]; 8.7 Betaine aldehyde [Ikuta 1977]; 0.006 O2 mutant S101V, pH 10, 25°C [Gadda 2017]; 0.014 O2 mutant S101C, pH 10, 25°C [Gadda 2017]; 0.11 Betaine aldehyde mutant S101C, pH 10, 25°C [Gadda 2017]; 0.21 O2 mutant S101A, pH 10, 25°C [Gadda 2017]; 0.21 Betaine aldehyde mutant S101T, pH 10, 25°C [Gadda 2017]; 0.48 O2 mutant S101T, pH 10, 25°C [Gadda 2017]; 0.54 Betaine aldehyde mutant S101V, pH 10, 25°C [Gadda 2017]; 2 O2 wild-type, pH 10, 25°C [Gadda 2017]
Specific activity (µmol/min/mg) in Arthrobacter globiformis: 12.5 lyophilized powder [Ikuta 1977]; 12.8 gel filtration [Ikuta 1977]
pH Optimum in Arthrobacter globiformis: 7 8 choline as substrate [Ikuta 1977]; 7.5 [Ikuta 1977]

References:
[Ikuta 1977] Ikuta, S.; Imamura, S.; Misaki, H.; Horiuti, Y. Purification and characterization of choline oxidase from Arthrobacter globiformis (1977), J. Biochem., 82, 1741-1749.
[Ohishi 1979] Ohishi, N.; Yagi, K. Covalently bound flavin and prosthetic group of choline oxidase (1979), Biochem. Biophys. Res. Commun., 86, 1084-1088.
[Sakamoto 1998] Sakamoto, A.; Alia; Murata, N. Metabolic engineering of rice leading to biosynthesis of glycinebetaine and tolerance to salt and cold (1998), Plant Mol. Biol., 38, 1011-1019.
[Sakamoto 2000] Sakamoto, A.; Valverde, R.; Alia; Chen, T.H.H.; Murata, N. Transformation of Arabidopsis with the codA gene for choline oxidase enhances freezing tolerance of plants (2000), Plant J., 22, 449-453.
[Fan 2004] Fan, F.; Ghanem, M.; Gadda, G. Cloning, sequence analysis, and purification of choline oxidase from Arthrobacter globiformis: a bacterial enzyme involved in osmotic stress tolerance (2004), Arch. Biochem. Biophys., 421, 149-158.
[Ghanem 2005] Ghanem, M.; Gadda, G. On the catalytic role of the conserved active site residue His466 of choline oxidase (2005), Biochemistry, 44, 893-904.
[Gadda 2003b] Gadda, G. pH and deuterium kinetic isotope effects studies on the oxidation of choline to betaine-aldehyde catalyzed by choline oxidase (2003), Biochim. Biophys. Acta, 1650, 4-9.
[Fan 2005a] Fan, F.; Gadda, G. On the catalytic mechanism of choline oxidase (2005), J. Am. Chem. Soc., 127, 2067-2074.
[Gadda 2006] Gadda, G.; Fan, F.; Hoang, J.V. On the contribution of the positively charged headgroup of choline to substrate binding and catalysis in the reaction catalyzed by choline oxidase (2006), Arch. Biochem. Biophys., 451, 182-187.
[Fan 2006] Fan, F.; Germann, M.W.; Gadda, G. Mechanistic studies of choline oxidase with betaine aldehyde and its isosteric analogue 3,3-dimethylbutyraldehyde (2006), Biochemistry, 45, 1979-1986.
[Ghanem 2006] Ghanem, M.; Gadda, G. Effects of reversing the protein positive charge in the proximity of the flavin N(1) locus of choline oxidase (2006), Biochemistry, 45, 3437-3447.
[Fan 2005b] Fan, F.; Gadda, G. Oxygen- and temperature-dependent kinetic isotope effects in choline oxidase: correlating reversible hydride transfer with environmentally enhanced tunneling (2005), J. Am. Chem. Soc., 127, 17954-17961.
[Hoang 2007a] Hoang, J.V.; Gadda, G. Trapping choline oxidase in a nonfunctional conformation by freezing at low pH (2007), Proteins, 66, 611-620.
[Shi 2006] Shi, H.; Yang, Y.; Huang, J.; Zhao, Z.; Xu, X.; Anzai, J.; Osa, T.; Chen, Q. Amperometric choline biosensors prepared by layer-by-layer deposition of choline oxidase on the Prussian blue-modified platinum electrode (2006), Talanta, 70, 852-858.
[Fan 2007] Fan, F.; Gadda, G. An internal equilibrium preorganizes the enzyme-substrate complex for hydride tunneling in choline oxidase (2007), Biochemistry, 46, 6402-6408.
[Quaye 2008] Quaye, O.; Lountos, G.T.; Fan, F.; Orville, A.M.; Gadda, G. Role of Glu312 in binding and positioning of the substrate for the hydride transfer reaction in choline oxidase (2008), Biochemistry, 47, 243-256.
[Rungsrisuriyachai 2008] Rungsrisuriyachai, K.; Gadda, G. On the role of histidine 351 in the reaction of alcohol oxidation catalyzed by choline oxidase (2008), Biochemistry, 47, 6762-6769.
[Hoang 2007b] Hoang, J.V.; Gadda, G. Trapping choline oxidase in a nonfunctional conformation by freezing at low pH (2007), Proteins Struct. Funct. Bioinform., 66, 611-620.
[Quaye 2009a] Quaye, O.; Gadda, G. Effect of a conservative mutation of an active site residue involved in substrate binding on the hydride tunneling reaction catalyzed by choline oxidase (2009), Arch. Biochem. Biophys., 489, 10-14.
[Gadda 2008] Gadda, G. Hydride transfer made easy in the reaction of alcohol oxidation catalyzed by flavin-dependent oxidases (2008), Biochemistry, 47, 13745-13753.
[Finnegan 2008] Finnegan, S.; Gadda, G. Substitution of an active site valine uncovers a kinetically slow equilibrium between competent and incompetent forms of choline oxidase (2008), Biochemistry, 47, 13850-13861.
[Orville 2009] Orville, A.M.; Lountos, G.T.; Finnegan, S.; Gadda, G.; Prabhakar, R. Crystallographic, spectroscopic, and computational analysis of a flavin C4a-oxygen adduct in choline oxidase (2009), Biochemistry, 48, 720-728.
[Singh 2008] Singh, A.K.; Singh, B.P.; Prasad, G.B.; Gaur, S.N.; Arora, N. Safety assessment of bacterial choline oxidase protein introduced in transgenic crops for tolerance against abiotic stress (2008), J. Agric. Food Chem., 56, 12099-12104.
[Quaye 2009b] Quaye, O.; Cowins, S.; Gadda, G. Contribution of flavin covalent linkage with histidine 99 to the reaction catalyzed by choline oxidase (2009), J. Biol. Chem., 284, 16990-16997.
[Finnegan 2010a] Finnegan, S.; Yuan, H.; Wang, Y.F.; Orville, A.M.; Weber, I.T.; Gadda, G. Structural and kinetic studies on the Ser101Ala variant of choline oxidase: catalysis by compromise (2010), Arch. Biochem. Biophys., 501, 207-213.
[Quaye 2010] Quaye, O.; Nguyen, T.; Gannavaram, S.; Pennati, A.; Gadda, G. Rescuing of the hydride transfer reaction in the Glu312Asp variant of choline oxidase by a substrate analogue (2010), Arch. Biochem. Biophys., 499, 1-5.
[Rungsrisuriyachai 2010] Rungsrisuriyachai, K.; Gadda, G. Role of asparagine 510 in the relative timing of substrate bond cleavages in the reaction catalyzed by choline oxidase (2010), Biochemistry, 49, 2483-2490.
[Finnegan 2010b] Finnegan, S.; Agniswamy, J.; Weber, I.T.; Gadda, G. Role of valine 464 in the flavin oxidation reaction catalyzed by choline oxidase (2010), Biochemistry, 49, 2952-2961.
[Gannavaram 2013] Gannavaram, S.; Gadda, G. Relative timing of hydrogen and proton transfers in the reaction of flavin oxidation catalyzed by choline oxidase (2013), Biochemistry, 52, 1221-1226.
[Matsunaga 2012] Matsunaga, E.; Nanto, K.; Oishi, M.; Ebinuma, H.; Morishita, Y.; Sakurai, N.; Suzuki, H.; Shibata, D.; Shimada, T. Agrobacterium-mediated transformation of Eucalyptus globulus using explants with shoot apex with introduction of bacterial choline oxidase gene to enhance salt tolerance (2012), Plant Cell Rep., 31, 225-235.
[Salvi 2014] Salvi, F.; Wang, Y.F.; Weber, I.T.; Gadda, G. Structure of choline oxidase in complex with the reaction product glycine betaine (2014), Acta Crystallogr. Sect. D, 70, 405-413.
[Smitherman 2015] Smitherman, C.; Rungsrisuriyachai, K.; Germann, M.W.; Gadda, G. Identification of the catalytic base for alcohol activation in choline oxidase (2015), Biochemistry, 54, 413-421.
[Salvi 2016] Salvi, F.; Rodriguez, I.; Hamelberg, D.; Gadda, G. Role of F357 as an oxygen gate in the oxidative half-reaction of choline oxidase (2016), Biochemistry, 55, 1473-1484.
[Yu 2013a] Yu, X.; Kikuchi, A.; Matsunaga, E.; Morishita, Y.; Nanto, K.; Sakurai, N.; Suzuki, H.; Shibata, D.; Shimada, T.; Watanabe, K. The choline oxidase gene codA confers salt tolerance to transgenic Eucalyptus globulus in a semi-confined condition (2013), Mol. Biotechnol., 54, 320-330.
[Yu 2013b] Yu, X.; Kikuchi, A.; Matsunaga, E.; Shimada, T.; Watanabe, K. Environmental biosafety assessment on transgenic Eucalyptus globulus harboring the choline oxidase (codA) gene in semi-confined condition (2013), Plant Biotechnol., 30, 73-76.
[Ortega 2016] Ortega, E.; de Marcos, S.; Sanz-Vicente, I.; Ubide, C.; Ostra, M.; Vidal, M.; Galban, J. Fluorescence of the flavin group in choline oxidase. Insights and analytical applications for the determination of choline and betaine aldehyde (2016), Talanta, 147, 253-260.
[Gadda 2017] Gadda, G.; Yuan, H. Substitutions of S101 decrease proton and hydride transfers in the oxidation of betaine aldehyde by choline oxidase (2017), Arch. Biochem. Biophys., 634, 76-82 .
[Su 2017] Su, D.; Yuan, H.; Gadda, G. A reversible, charge-induced intramolecular C4a-S-cysteinyl-flavin in choline oxidase variant S101C (2017), Biochemistry, 56, 6677-6690 .
[Heath 2019] Heath, R.S.; Birmingham, W.R.; Thompson, M.P.; Taglieber, A.; Daviet, L.; Turner, N.J. An engineered alcohol oxidase for the oxidation of primary alcohols (2019), ChemBioChem, 20, 276-281 .
[Su 2020] Su, D.; Smitherman, C.; Gadda, G. A metastable photoinduced protein-flavin adduct in choline oxidase, an enzyme not involved in light-dependent processes (2020), J. Phys. Chem. B, 124, 3936-3943 .
[You 2019] You, L.; Song, Q.; Wu, Y.; Li, S.; Jiang, C.; Chang, L.; Yang, X.; Zhang, J. Accumulation of glycine betaine in transplastomic potato plants expressing choline oxidase confers improved drought tolerance (2019), Planta, 249, 1963-1975 .
[Raldugina 2021] Raldugina, G.; Evsukov, S.; Bogoutdinova, L.; Gulevich, A.; Baranova, E. Morpho-physiological testing of NaCl sensitivity of tobacco plants overexpressing choline oxidase gene (2021), Plants (Basel), 10, 1102 .